S-methyl-L-methionine cycle

Organisms with evidence: Arabidopsis thaliana
Source: PlantCyc 17.0

Identifier: PWY-5441
Pathway class: Metabolite Interconversion
Expected taxonomic range: Embryophyta
References: PMID 12692340, 10747987

Summary:
S-methylmethionine (SMM) is synthesized from methionine by methionine S-methyltransferase (MMT), a unique enzyme to plants. SMM has been hypothesized to be an essential methyl donor or transport form of sulfur. These remain to be tested. The SMM cycle has been hypothesized to rectify overshoots in the conversion of free methionine required for protein biosynthesis to adenosylmethionine in the SAM cycle (S-adenosyl-L-methionine cycle II) by providing a way to convert the methionine moiety locked up in adenosylmethionine back to free methionine. Alternatively, the SMM cycle has been hypothesized to regulate the cellular adenosylmethionine level hence the methylation ratio. Characterization of an Arabidopsis MMT knock-out mutant, which has a significant higher level of adenosylmethionine content and unaltered free methionine pool, indicates the SMM cycle contributes to regulation of cellular methylation ratio rather than preventing depletion of free methionine. SMM cycle operates through out the plant, and consumes one-half of the adenosylmethionine produced in the Arabidopsis leaves.

Reaction steps:
1. S-adenosyl-L-methionine + L-methionine => S-adenosyl-L-homocysteine + S-methyl-L-methionine (EC 2.1.1.12; METHIONINE-S-METHYLTRANSFERASE-RXN)
   enzyme: methionine S-methyltransferase [Arabidopsis thaliana], encoded by AT5G49810; evidence: PMID 12692340. Note: The enzyme is unique to plants.
   enzyme: methionine S-methyltransferase [Wollastonia biflora], encoded by G-10870; located in cytosol; evidence: PMID 7673218. Note: methionine S-methyltransferase was purified 620-fold to apparent homogeneity from leaves of Wedelia biflora. The enzyme is a tetramer of 115-kDa subunits. Kinetic analysis of substrate interaction and product inhibition patterns indicated an Ordered Bi Bi mechanism, with S-adenosylmethionine the first reactant to bind and S-adenosylhomocysteine the last product to be released. Tests with different substrates indicated that a free carboxyl group was required for enzyme activity, and that a free amino group was not.
   follows step 2
2. L-homocysteine + S-methyl-L-methionine => 2 L-methionine + H+ (EC 2.1.1.10; MMUM-RXN)
   enzyme: homocysteine S-methyltransferase [Arabidopsis thaliana], encoded by AT3G25900, AT3G63250; evidence: PMID 10747987. Note: There are two homocysteine methyltransferases in Arabidopsis, AtHMT-1 and AtHMT-2. The specific activity of AtHMT-1 is about 10-fold higher than that of AtHMT-2. Both utilize S-methylmethionine and S-adenosylmethionine as methyl donors, and have higher affinities with S-methylmethionine. AtHMT-1 is strongly inhibited by methionine, whereas AtHMT-2 is not.
   enzyme: S-methylmethionine:homocysteine S-methyltransferase [Arabidopsis thaliana], encoded by AT3G25900, AT3G63250; evidence: PMID 10747987. Note: There are two homocysteine methyltransferases in Arabidopsis, AtHMT-1 and AtHMT-2. The specific activity of AtHMT-1 is about 10-fold higher than that of AtHMT-2. Both utilize S-methylmethionine and S-adenosylmethionine as methyl donors, and have higher affinities with S-methylmethionine. AtHMT-1 is strongly inhibited by methionine, whereas AtHMT-2 is not.

Genes (4): AT5G49810, G-10870, AT3G25900, AT3G63250
